RHEA:61676: L-cysteinyl-5'-AMP + holo-[peptidyl-carrier protein] = L-cysteinyl-[peptidyl-carrier protein] + AMP + H(+)

Left side:
- L-cysteinyl-5'-AMP [L-cysteinyl-AMP zwitterion]: CHEBI:144924; formula C13H19N6O8PS, charge 0; SMILES Nc1ncnc2c1ncn2[C@@H]1O[C@H](COP(=O)([O-])OC(=O)[C@@H]([NH3+])CS)[C@@H](O)[C@H]1O
- holo-[peptidyl-carrier protein]: GENERIC:11480; reactive part O-(pantetheine-4'-phosphoryl)-L-serine residue (CHEBI:64479)
Right side:
- L-cysteinyl-[peptidyl-carrier protein]: GENERIC:15906; reactive part O-[S-(L-cysteinyl)pantetheine-4'-phosphoryl]-L-serine residue (CHEBI:144926)
- AMP [adenosine 5'-monophosphate(2−)]: CHEBI:456215; formula C10H12N5O7P, charge -2; SMILES Nc1ncnc2c1ncn2[C@@H]1O[C@H](COP(=O)([O-])[O-])[C@@H](O)[C@H]1O
- H(+) [hydron]: CHEBI:15378; formula H, charge 1; SMILES [H+]
Reaction SMILES (left to right): NC1=NC=NC2=C1N=CN2[C@@H]1O[C@H](COP(=O)([O-])OC(=O)[C@@H]([NH3+])CS)[C@@H](O)[C@H]1O.*N[C@@H](COP(=O)([O-])OCC(C)(C)[C@@H](O)C(=O)NCCC(=O)NCCS)C(*)=O>>*N[C@@H](COP(=O)([O-])OCC(C)(C)[C@@H](O)C(=O)NCCC(=O)NCCSC(=O)[C@@H]([NH3+])CS)C(*)=O.NC1=NC=NC2=C1N=CN2[C@@H]1O[C@H](COP(=O)([O-])[O-])[C@@H](O)[C@H]1O.[H+]
Status: approved, chemically balanced.
Cross-references: MetaCyc RXN-11117; MetaCyc RXN-11125; MetaCyc RXN-19463; MetaCyc RXN-21118; MetaCyc RXN-21127; KEGG R12766
Comment: RHEA:61676 part of RHEA:61680

Literature: PMID:10555976
